# PPAPDC1B, phosphatidic acid phosphatase type 2 domain containing 1B (Homo sapiens)

Lipid-related gene in the LIPID MAPS Proteome Database (LMP005417). Gene ID 84513. UniProt Q8NEB5.

Synonyms: DPPL1; HTPAP
Alternate names: phosphatidate phosphatase PPAPDC1B; diacylglycerol pyrophosphate like 1; phosphatidic acid phosphatase type 2 domain-containing protein 1B
Map Location: 8p11.23
EC Number: 3.1.3.4
Biophysicochemical Properties: Kinetic parameters: KM=41 uM for diacylglycerol pyrophosphate ; KM=277 uM for phosphatidate ; KM=295 uM for lysophosphatidate ;
Catalytic Activity: A 1,2-diacylglycerol 3-phosphate + H(2)O = a 1,2-diacyl-sn-glycerol + phosphate.
Enzyme Regulation: Inhibited by N-ethylmaleimide.
Function: Displays magnesium-independent phosphatidate phosphatase activity in vitro. Catalyzes the conversion of phosphatidic acid to diacylglycerol. May be a metastatic suppressor for hepatocellular carcinoma. {ECO
Similarity: Belongs to the PA-phosphatase related phosphoesterase family.
Subcellular Location: Membrane ; Multi-pass membrane protein .
Tissue Specificity: Ubiquitous.
Reactome pathways: Fcgamma receptor (FCGR) dependent phagocytosis; Immune System; Innate Immune System; Role of phospholipids in phagocytosis
GO function: phosphatidate phosphatase activity (IDA)
GO process: phospholipid dephosphorylation (IDA)
GO component: cytoplasm (TAS); integral component of membrane (IEA); plasma membrane (TAS)
Domains: Phosphatidate phosphatase PPAPDC1A/PPAPDC1B; Phosphatidic acid phosphatase type 2/haloperoxidase